MNXR205749: reaction in the MetaNetX namespace

Reaction: (4R,5R)-1,2-dithiane-4,5-diol + Vitamin-K + H2O = Vitamin-K-Epoxide + L-1,4-dithiothreitol
Not balanced or not checked.
Compounds:
- (4R,5R)-1,2-dithiane-4,5-diol (MNXM1105777; chebi:42147), C4H8O2S2, charge 0, SMILES O[C@H]1CSSC[C@@H]1O
- Vitamin-K (MNXM1563860; vmhM:M03145), C11H7O2*, charge 0, SMILES [*]C1=C(C)C(=O)C2=CC=CC=C2C1=O
- H2O (WATER; mnx:WATER), H2O, charge 0, SMILES [H]O[H]
- Vitamin-K-Epoxide (MNXM1563859; vmhM:M03144), C11H7O3*, charge 0, SMILES [*]C12OC1(C)C(=O)C1=CC=CC=C1C2=O
- L-1,4-dithiothreitol (MNXM735884; chebi:42106), C4H10O2S2, charge 0, SMILES O[C@@H](CS)[C@@H](O)CS

The same reaction in each source database:
- VMH HMR_9539: Water + trans-1,2-dithiane-4,5-diol + Vitamin-K => 1,4-dithiothreitol + Vitamin-K-Epoxide
